SynGO synapse annotation of RPS14
GO-CAM causal activity model. Organism: Homo sapiens.
Rationale: Human PSD was isolated from neocortical biopsies of nine adults and subjected to mass-spectrometry analysis. Supplementary Table 12 lists 748 proteins that were detected in all three replicates ("consensus hPSD").. Experimental description: "Biopsies of adults"

Annotated activities:
1. activity of RPS14 [cell fractionation, mass spectrometry: PMID 21170055]
   occurs in: postsynaptic density (part of neocortex) [PMID 21170055]

Gene products: RPS14